SBML model, repository matthiaskoenig/sbmlutils: 3d-ML.ode

XPP model
This model was converted from XPP ode format to SBML using sbmlutils-0.1.5a6.
# Modified Morris-Lecar model # modified from ml_salka.ode
dV/dt = (i_dc-gna*minf(V)*(V-Vna)-gk*y*(V-VK)-gl*(V-Vl)-gsub*z*(V-Vsub))/c dy/dt = phi_y*(yinf(V)-y)/tauy(V) dz/dt = phi_z*(zinf(V)-z)/tauz(V) param c=2
# HERE IS EVERYTHING YOU NEED TO KNOW ABOUT THE STIMULuS
# DC OFFSET # this is controlled by i_dc param i_dc=0
## noise not included here. ## To add it, uncomment lines below by removing one "#" per line, and add "i_noise" to line 3 (dv/dt=...) above ## NOISE ## This is modeled as an Ornstein-Uhlenbeck process, gives new noise on each trial ## Here is the Wiener variable #wiener nz ## With scale=0 you get no noise ## effects of changing dt are automatically controlled for in XPP ## However, variance of i_noise also depends on tau_inoise (variance = sigma^2*tau/2) ## Therefore, if you want to keep the same variance, you must manually change sigma_inoise if you change tau_inoise #di_noise/dt=-1/tau_inoise*(i_noise-i_avg)+sigma*nz #param sigma=0, tau_inoise=5, i_avg=0
## frozen noise can be repeated on multiple trials by saving i_noise to a .tab file and playing it back ## see xpp documentation about tables
# HERE IS EVERYTHING YOU NEED TO KNOW ABOUT INTRINSIC CURRENTS # Initial conditions V(0)=-70 y(0)=0.000025 z(0)=0 # if you want to make sure initial conditions are at steady state # run trial with no stim, then select "initial conditions/last" from main menu... this will start you at the conditions at the end of your previous trial
# FAST INWARD CURRENT (INa or activation variable) # This is assumed to activate instantaneously with changes in voltage # voltage-dependent activation curve is described by m minf(V)=.5*(1+tanh((V-beta_m)/gamma_m)) # maximal conductance and reversal potential param beta_m=-1.2, gamma_m=18 param gna=20, vna=50
# DELAYED RECTIFIER CURRENT (IKdr or recovery variable) # this current activates more slowly than INa, but is still faster than Isub or Iadapt (not included here) # In this code, activation of IKdr is controlled by y yinf(V)=.5*(1+tanh((V-beta_y)/gamma_y)) tauy(V)=1/cosh((V-beta_y)/(2*gamma_y)) # in the 2D model, varying beta_w shifts the w activation curve (w=y here) and can convert the neuron between class 1, 2, and 3 param beta_y=-10, gamma_y=10 # maximal conductance and reversal potential param gk=20, vk=-100, phi_y=0.15
# LEAK CURRENT (Il) # just a passive leak conductance param gl=2, vl=-70
# SLOW SUBTHRESHOLD INWARD OR OUTWARD CURRENT (Isub) zinf(V)=.5*(1+tanh((V-beta_z)/gamma_z)) tauz(V)=1/cosh((V-beta_z)/(2*gamma_z)) param beta_z=-21, gamma_z=15 # parameters below are for outward current param gsub=7, Vsub=-100, phi_z=0.15 # for inward current, change to gsub=3, Vsub=50, phi_z=0.5 # these parameters for Isub correspond to those used in Figure 4 of the paper
# slow adaptation is not included in this 3D model.
# following parameters control duration of simulation and axes of default plot @ total=100000,dt=.1,xlo=-100,xhi=60,ylo=-.125,yhi=.6,xp=v,yp=y @ meth=euler @ MAXSTOR=1000000
done
This file has been produced by sbmlutils.
Copyright © 2017 Matthias Koenig
Redistribution and use of any part of this model, with or without modification, are permitted provided that the following conditions are met:
Redistributions of this SBML file must retain the above copyright notice, this list of conditions and the following disclaimer.
Redistributions in a different form must reproduce the above copyright notice, this list of conditions and the following disclaimer in the documentation and/or other materials provided with the distribution.


Rules and equations
- (variable not named in the file) = (i_dc - gna * minf(V) * (V - Vna) - gk * y * (V - VK) - gl * (V - Vl) - gsub * z * (V - Vsub)) / c
- (variable not named in the file) = phi_y * (yinf(V) - y) / tauy(V)
- (variable not named in the file) = phi_z * (zinf(V) - z) / tauz(V)
- (variable not named in the file) = 0.5 * (1 + tanh((V - beta_m) / gamma_m))
- (variable not named in the file) = 0.5 * (1 + tanh((V - beta_y) / gamma_y))
- (variable not named in the file) = 1 / cosh((V - beta_y) / (2 * gamma_y))
- (variable not named in the file) = 0.5 * (1 + tanh((V - beta_z) / gamma_z))
- (variable not named in the file) = 1 / cosh((V - beta_z) / (2 * gamma_z))

Functions
- max(x, y) = {x if x > y; otherwise y}
- min(x, y) = {x if x < y; otherwise y}
- heav(x) = {0 if x < 0; 0.5 if x = 0; 1 if x > 0}

Parameters
c = 2; i_dc = 0; V = -70; y = 2.5e-05; z = 0; beta_m = -1.2; gamma_m = 18; gna = 20; vna = 50; beta_y = -10; gamma_y = 10; gk = 20
vk = -100; phi_y = 0.15; gl = 2; vl = -70; beta_z = -21; gamma_z = 15; gsub = 7; Vsub = -100; phi_z = 0.15